ACOT1 (acyl-CoA thioesterase 1)
Signalling relations curated in SPIKE. Organism: Homo sapiens.

Upstream: PPARA activates (+) ACOT1 by transcription regulation [Qu 2010, PMID 20813756]